# ubiquitin carboxyl-terminal hydrolase 44/49
KEGG ortholog K11834
Symbol: USP44_49
EC: 3.4.19.12

## Functional classification
  KEGG Orthology (KO) > Brite Hierarchies > Protein families: metabolism > Peptidases and inhibitors
  KEGG Orthology (KO) > Brite Hierarchies > Protein families: genetic information processing > Ubiquitin system
  Enzymes > 3. Hydrolases > 3.4  Acting on peptide bonds (peptidases) > 3.4.19  Omega peptidases > 3.4.19.12  ubiquitinyl hydrolase 1
  Peptidases and inhibitors > Cysteine peptidases > Family C19: ubiquitin-specific protease family
  Ubiquitin system > Deubiquitinating enzyme (DUB) > Ubiquitin-specific proteases (UBPs) > UBP/USP

## Genes in model organisms
  Homo sapiens (human): USP49, USP44
  Mus musculus (house mouse): Usp49, Usp44
  Rattus norvegicus (rat): Usp44, Usp49
  Danio rerio (zebrafish): usp44, usp49

## Cross-references
  GO: 0004843

## References
  Stegmeier F et al. Anaphase initiation is regulated by antagonistic ubiquitination and deubiquitination activities. Nature 446:876-81 (2007) doi:10.1038/nature05694
  Zhang Z et al. USP49 deubiquitinates histone H2B and regulates cotranscriptional pre-mRNA splicing. Genes Dev 27:1581-95 (2013) doi:10.1101/gad.211037.112
